MNXR192054: dATP:D-glucose 6-phosphotransferase

Reaction: alpha-D-glucose (MNXM1105027) + dATP (MNXM286) = alpha-D-glucose 6-phosphate (MNXM1105855) + H(+) (MNXM1) + dADP (MNXM735047)
Mass and charge balanced.
Compounds:
- alpha-D-glucose (MNXM1105027; chebi:17925), C6H12O6, charge 0, SMILES OC[C@H]1O[C@H](O)[C@H](O)[C@@H](O)[C@@H]1O
- dATP (MNXM286; chebi:61404), C10H12N5O12P3, charge -4, SMILES NC1=NC=NC2=C1N=CN2[C@H]1C[C@H](O)[C@@H](COP(=O)([O-])OP(=O)([O-])OP(=O)([O-])[O-])O1
- alpha-D-glucose 6-phosphate (MNXM1105855; chebi:58225), C6H11O9P, charge -2, SMILES O=P([O-])([O-])OC[C@H]1O[C@H](O)[C@H](O)[C@@H](O)[C@@H]1O
- H(+) (MNXM1; mnx:PROTON), H, charge 1, SMILES [H+]
- dADP (MNXM735047; chebi:57667), C10H12N5O9P2, charge -3, SMILES NC1=NC=NC2=C1N=CN2[C@H]1C[C@H](O)[C@@H](COP(=O)([O-])OP(=O)([O-])[O-])O1
EC numbers: 2.7.1.1 (hexokinase)

The same reaction in each source database:
- ModelSEED rxn15148 (dATP:D-glucose 6-phosphotransferase; R01139): dATP + alpha-D-Glucose = H+ + dADP + alpha-D-Glucose 6-phosphate
